Relations of Homo sapiens CUEDC2 in PhosphoSitePlus, through Pathway Commons

CUEDC2 has its phosphorylation controlled by CDK1 [PMID 20068231, 21712546, 21743465, 21983960, 22115753, 22496350 and 7 more].